Pathway: 1-deoxy-D-xylulose 5-phosphate biosynthesis
Organism: Shewanella baltica (strain OS223)

Class: Metabolic intermediate biosynthesis

Sub-pathway: 1-deoxy-D-xylulose 5-phosphate from D-glyceraldehyde 3-phosphate and pyruvate
Step 1 of 1: 1-deoxy-D-xylulose-5-phosphate synthase, gene dxs (Sbal223_3003), UniProt B8EAU7, EC 2.2.1.7
  D-glyceraldehyde 3-phosphate + pyruvate + H(+) = 1-deoxy-D-xylulose 5-phosphate + CO2 [RHEA:12605]
  Cofactors: Mg(2+), thiamine diphosphate
  Function: Catalyzes the acyloin condensation reaction between C atoms 2 and 3 of pyruvate and glyceraldehyde 3-phosphate to yield 1-deoxy-D-xylulose-5-phosphate (DXP).
  Evidence for the pathway: by sequence model
